Curated chemical-gene interactions, Comparative Toxicogenomics Database
Organism: Rattus norvegicus

The compound results in increased expression of protein:
- Ccl2, Il12b, Il1a, Tnf, Vegfa (PMID 25051504)

The compound results in decreased expression of protein:
- Cxcl10, Il10, Il6, Lep (PMID 25051504)

The compound results in increased expression of mRNA:
- Ccl2, Il1b (PMID 25051504)

The compound affects the expression of protein:
- Ccl5, Il1b (PMID 25051504)

Compound: Ethionamide (MeSH D005000)
